Left side:
- (2S)-3-(4-methoxyphenyl)-2-[(3S)-3-(methylamino)-8-oxo-1-azaspiro[4.5]decan-1-yl]propanal [(2S)-3-(4-methoxyphenyl)-2-[(3S)-3-(methylamino)-8-oxo-1-azaspiro[4.5]decan-1-yl]propanal(1+)]: CHEBI:233179; formula C20H29N2O3, charge 1; SMILES C[NH2+][C@@H]1CN([C@H](C=O)Cc2ccc(OC)cc2)C2(CCC(=O)CC2)C1
Right side:
- (1S,3S,6S,7S,8R)-7-hydroxy-6-[(4-methoxyphenyl)methyl]-3-(methylamino)-5-azatricyclo[6.3.1.0(1,5)]dodecan-9-one [(1S,3S,6S,7S,8R)-7-hydroxy-6-[(4-methoxyphenyl)methyl]-3-(methylamino)-5-azatricyclo[6.3.1.01,5]dodecan-9-one(1+)]: CHEBI:233181; formula C20H29N2O3, charge 1; SMILES C[NH2+][C@@H]1CN2[C@@H](Cc3ccc(OC)cc3)[C@@H](O)[C@H]3C[C@@]2(CCC3=O)C1
Reaction SMILES (left to right): C[NH2+][C@@H]1CN([C@H](C=O)CC2=CC=C(OC)C=C2)C2(CCC(=O)CC2)C1>>[H][C@]12C[C@@]3(CCC1=O)C[C@H]([NH2+]C)CN3[C@@H](CC1=CC=C(OC)C=C1)[C@H]2O
Status: approved, chemically balanced.

Enzymes curated in Swiss-Prot (1 proteins, 1 organisms):
- Cladobotryum sp: FrzH, Aldolase FrzH (A0A7T8F1L1; physiological direction left-to-right; experimental; PMID:33372776)

Literature: PMID:33372776

These participants make up RHEA:83607: (2S)-3-(4-methoxyphenyl)-2-[(3S)-3-(methylamino)-8-oxo-1-azaspiro[4.5]decan-1-yl]propanal = (1S,3S,6S,7S,8R)-7-hydroxy-6-[(4-methoxyphenyl)methyl]-3-(methylamino)-5-azatricyclo[6.3.1.0(1,5)]dodecan-9-one
